alpha-isocomene synthase
Rhea reaction RHEA:34699

Enzyme classification: EC 4.2.3.136, alpha-isocomene synthase
Equation: (2E,6E)-farnesyl diphosphate = (-)-alpha-isocomene + diphosphate
Left side:
- (2E,6E)-farnesyl diphosphate [2-trans,6-trans-farnesyl diphosphate(3−)]: CHEBI:175763; formula C15H25O7P2, charge -3; SMILES CC(C)=CCC/C(C)=C/CC/C(C)=C/COP(=O)([O-])OP(=O)([O-])[O-]
Right side:
- (-)-alpha-isocomene [(−)-α-isocomene]: CHEBI:68666; formula C15H24, charge 0; SMILES CC1=C[C@]2(C)CCC[C@@]23[C@H](C)CC[C@@]13C
- diphosphate [diphosphate(3−)]: CHEBI:33019; formula HO7P2, charge -3; SMILES O=P([O-])([O-])OP(=O)([O-])O
Reaction SMILES (left to right): CC(C)=CCC/C(C)=C/CC/C(C)=C/COP(=O)([O-])OP(=O)([O-])[O-]>>C/C1=C/[C@]2(C)CCC[C@@]23[C@H](C)CC[C@@]13C.O=P([O-])([O-])OP(=O)([O-])O
Status: approved, chemically balanced.
Cross-references: MetaCyc RXN-13762; KEGG R10272

Enzymes curated in Swiss-Prot (1 proteins, 1 organisms):
- Matricaria chamomilla var. recutita (German chamomile) (Chamomilla recutita): Alpha-isocomene synthase (I6R4V5; experimental; PMID:22682202)

Literature: PMID:22682202, PMID:23963956
